MNXR182088: phosphatidylglycerol phosphatase

Reaction: H(+) (MNXM1) + 1,2-dioctadecanoyl-sn-glycero-3-phospho-(1'-sn-glycerol-3'-phosphate) (MNXM739998) + H2O (WATER) = PG(18:0/18:0) (MNXM737493) + phosphate (MNXM9)
Mass and charge balanced.
Compounds:
- H(+) (MNXM1; mnx:PROTON), H, charge 1, SMILES [H+]
- 1,2-dioctadecanoyl-sn-glycero-3-phospho-(1'-sn-glycerol-3'-phosphate) (MNXM739998; slm:000475620), C42H81O13P2, charge -3, SMILES CCCCCCCCCCCCCCCCCC(=O)OC[C@H](COP(=O)([O-])OC[C@@H](O)COP(=O)([O-])[O-])OC(=O)CCCCCCCCCCCCCCCCC
- H2O (WATER; mnx:WATER), H2O, charge 0, SMILES [H]O[H]
- PG(18:0/18:0) (MNXM737493; chebi:191332), C42H83O10P, charge 0, SMILES CCCCCCCCCCCCCCCCCC(=O)OC[C@H](COP(=O)(O)OC[C@@H](O)CO)OC(=O)CCCCCCCCCCCCCCCCC
- phosphate (MNXM9; chebi:43474), HO4P, charge -2, SMILES [H]OP(=O)([O-])[O-]
EC numbers: 3.1.3.27 (phosphatidylglycerophosphatase)

The same reaction in each source database:
- ModelSEED rxn36936 (phosphatidylglycerol phosphatase; PGP phosphatase; PGPPHOSPHA-RXN.c.metaexp.CPD-12820_CPD-12822; phosphatidylglycerol phosphate phosphatase; phosphatidylglycerophosphatase; phosphatidylglycerophosphate phosphohydrolase): H2O + phosphatidylglycerophosphate (dioctadecanoyl, n-C18:0) = Phosphate + phosphatidylglycerol (dioctadecanoyl, n-C18:0)
- ModelSEED rxn36939 (phosphatidylglycerol phosphatase; PGP phosphatase; PGPPHOSPHA-RXN.e.metaexp.CPD-12820_CPD-12822; phosphatidylglycerol phosphate phosphatase; phosphatidylglycerophosphatase; phosphatidylglycerophosphate phosphohydrolase): H2O + phosphatidylglycerophosphate (dioctadecanoyl, n-C18:0) = Phosphate + phosphatidylglycerol (dioctadecanoyl, n-C18:0)
- ModelSEED rxn36943 (phosphatidylglycerol phosphatase; PGP phosphatase; PGPPHOSPHA-RXN.m.metaexp.CPD-12820_CPD-12822; phosphatidylglycerol phosphate phosphatase; phosphatidylglycerophosphatase; phosphatidylglycerophosphate phosphohydrolase): H2O + phosphatidylglycerophosphate (dioctadecanoyl, n-C18:0) = Phosphate + phosphatidylglycerol (dioctadecanoyl, n-C18:0)
- ModelSEED rxn36947 (phosphatidylglycerol phosphatase; PGP phosphatase; PGPPHOSPHA-RXN.p.metaexp.CPD-12820_CPD-12822; phosphatidylglycerol phosphate phosphatase; phosphatidylglycerophosphatase; phosphatidylglycerophosphate phosphohydrolase): H2O + phosphatidylglycerophosphate (dioctadecanoyl, n-C18:0) = Phosphate + phosphatidylglycerol (dioctadecanoyl, n-C18:0)
